Lmo4 (MGI:MGI:109360)
GO-CAM causal activity model. Organism: Mus musculus.

Annotated activities:
- Lmo4 acts causally upstream of or within spinal cord association neuron differentiation [genetic interaction: PMID 19323994]
- Lmo4 acts causally upstream of or within regulation of cell activation [mutant phenotype: PMID 19323994]
- Lmo4 acts causally upstream of or within thymus development (results in development of embryo) [genetic interaction: PMID 20549734]
- Lmo4 acts causally upstream of or within ventral spinal cord interneuron differentiation [direct assay: PMID 19666821]
- Lmo4 acts causally upstream of or within positive regulation of transcription by RNA polymerase II [genetic interaction: PMID 17991461]
- Lmo4 acts causally upstream of or within negative regulation of protein-containing complex assembly [direct assay: PMID 19666821]
- Lmo4 acts causally upstream of or within regulation of transcription by RNA polymerase II [direct assay: PMID 9860983]
- Lmo4 acts causally upstream of or within spinal cord motor neuron differentiation [direct assay: PMID 19666821]
- Lmo4 acts causally upstream of or within neural tube closure [mutant phenotype: PMID 14966285]
- Lmo4 acts causally upstream of or within ventricular septum development (results in development of embryo) [mutant phenotype: PMID 20549734]
- Lmo4 acts causally upstream of or within regulation of cell fate specification [mutant phenotype: PMID 19323994]
- Lmo4 has protein binding; input Lmo2 [physical interaction: PMID 9860983]
- Lmo4 has protein binding; input Tal1 [physical interaction: PMID 19323994]
- Lmo4 has protein binding; input Lmo4; occurs in skin [physical interaction: PMID 17991461]
- Lmo4 has protein binding; input Ssbp3 [physical interaction: PMID 19323994]
- Lmo4 has protein binding; input Ldb1 [physical interaction: PMID 19323994]
- Lmo4 has protein binding; input Grhl3 [physical interaction: PMID 12666198]
- Lmo4 has protein binding [physical interaction: PMID 19323994]
- Lmo4 has transcription factor binding; input Deaf1 [physical interaction: PMID 9860983]
Other statements:
- Lmo4 (located in nucleus) [direct assay: PMID 9860983]
- Lmo4 (part of RNA polymerase II transcription regulator complex (part of interneuron)) [direct assay: PMID 19323994]
- Lmo4 (part of RNA polymerase II transcription regulator complex) [direct assay: PMID 9860983]